Organism: Homo sapiens

Regulation collected from pathway and interaction resources:
- Signalling regulators without a cited paper, each activates [this gene product]: SRF [Wang]
- SRF (Serum response factor) induces transcription of [this gene product] [ExTRI, GOA, NTNU.Curated; PMID 10993896, 12450213, 12890560, 16814806, 18296735, 18496575, 19797053, 24106278, 24802754, 9473329]
- NKX3-1 (Homeobox protein Nkx-3.1) induces transcription of [this gene product] [ExTRI, GOA, NTNU.Curated, SIGNOR, TRRUST, DoRothEA confidence D; PMID 10993896, 12450213, 16814806, 18296735, 18496575, 19797053]
- KLF4 (Krueppel-like factor 4) represses transcription of [this gene product] [ExTRI, NTNU.Curated; PMID 10954723, 16858008]
- MYOCD (Myocardin) induces transcription of [this gene product] [GOA, NTNU.Curated, SIGNOR, TRRUST; PMID 19797053, 24106278]
- SMAD3 (SMAD family member 3) induces transcription of [this gene product] [ExTRI, GEREDB, NTNU.Curated; PMID 12702545, 20123992]
- POU5F1 (POU domain, class 5, transcription factor 1) represses transcription of [this gene product] [ExTRI, NTNU.Curated; PMID 21798248]
- ZEB1 (Zinc finger E-box-binding homeobox 1) induces transcription of [this gene product] [ExTRI, NTNU.Curated; PMID 25082886]
- hsa-miR-193;hsa-miR-193a targets the mRNA of [this gene product] [miRTarBase; PMID 33510768]
- Binding partners, no direction known: GRB2 [DOMINO, SPIKE; PMID 12577067, 17145710]

Intercellular roles and location: ecm, extracellular, intracellular

Target: ACTG2
Identifier: P63267
Protein name: Actin, gamma-enteric smooth muscle